NUAK2 (NUAK family kinase 2)
Homo sapiens, PhosphoSitePlus kinase-substrate dataset

Notation: residue and position, then seven residues on each side, with modifiable residues in lower case

Substrates (1):
- LATS1 (large tumor suppressor kinase 1): S464 NIPVRsNsFNNPLGN (in vitro)
